MNXR155300: Cardiolipin Synthase (Saureus)

Reaction: Cardiolipin (MRSA) (MNXM1092718) + glycerol (MNXM89612) = L-1-phosphatidyl-sn-glycerol (MRSA) (MNXM1093948)
Not balanced or not checked.
Compounds:
- Cardiolipin (MRSA) (MNXM1092718; biggM:clpn_MRSA)
- glycerol (MNXM89612; chebi:17754), C3H8O3, charge 0, SMILES OCC(O)CO
- L-1-phosphatidyl-sn-glycerol (MRSA) (MNXM1093948; biggM:pg_MRSA)

The same reaction in each source database:
- BiGG CLPNS_MRSA (Cardiolipin Synthase (Saureus)): Glycerol + Cardiolipin (MRSA); bisphosphatidylglycerol = L-1-phosphatidyl-sn-glycerol (MRSA)
